Relations of Homo sapiens ITPR2 in Comparative Toxicogenomics Database, through Pathway Commons
Pathway Commons computed the links between genes from records about chemicals. Many just mean that two genes share a chemical or a treatment in the cited papers.

ITPR2 has its expression controlled by NOG [PMID 27188386].
ITPR2 is affected by (-)-epigallocatechin 3-gallate [PMID 22079256]; 2,3,7,8-tetrachlorodibenzodioxine [PMID 20106945, 21632981, 26290441]; Aflatoxin B2 alpha [PMID 30157460]; Arsenic [PMID 25304211]; Arsenic Trioxide [PMID 30093655]; CGP 52608 [PMID 28238834]; Copper [PMID 30911355]; Delta(9)-tetrahydrocannabinol [PMID 29691375]; Lactic Acid [PMID 30851411]; Nor-9-carboxy-delta9-THC [PMID 30521419]; Resveratrol [PMID 23557933]; aflatoxin B1 [PMID 22100608, 27153756]; aflatoxin M1 [PMID 30928695]; all-trans-retinoic acid [PMID 15498508, 15894607, 30093655, 33167477]; antimycin A [PMID 33512557]; aristolochic acid A [PMID 33212167]; benzo[a]pyrene [PMID 19770486, 20064835, 20106945, 21632981, 21715664, 22316170 and 4 more]; benzo[e]pyrene [PMID 30157460]; bisphenol A [PMID 31601247]; butanal [PMID 26079696]; cadmium atom [PMID 35301059]; carbamazepine [PMID 25979313]; chelator [PMID 30911355]; chromium(6+) [PMID 30690063]; cisplatin [PMID 27392435, 27594783].
ITPR2 is affected by cobalt dichloride [PMID 19320972]; copper(II) sulfate [PMID 19549813]; cyclosporin A [PMID 20106945, 25562108]; deguelin [PMID 33512557]; diazinon [PMID 22964155]; diuron [PMID 35967413]; dorsomorphin [PMID 27188386]; fenpyroximate [PMID 33512557]; formaldehyde [PMID 23649840]; fulvestrant [PMID 31601247]; mercury dibromide [PMID 26272509, 27188386]; methapyrilene [PMID 30157460]; methyl methanesulfonate [PMID 23649840]; panobinostat [PMID 26272509, 27188386]; paracetamol [PMID 21420995, 33387578]; pentanal [PMID 26079696]; phenylmercury acetate [PMID 26272509, 27188386]; picoxystrobin [PMID 33512557]; potassium chromate [PMID 22079256, 22714537]; quercetin [PMID 21632981]; rotenone [PMID 33512557]; sodium arsenite [PMID 29301061, 29361514]; sodium dichromate [PMID 17685462, 25993096]; tamibarotene [PMID 15498508]; tebufenpyrad [PMID 33512557].
ITPR2 is affected by thifluzamide [PMID 33512557]; torcetrapib [PMID 23228038]; trichostatin A [PMID 24935251, 26272509, 27188386]; triclosan [PMID 30510588]; valproic acid [PMID 23179753, 24383497, 24935251, 26272509, 27188386, 28001369 and 1 more]; vorinostat [PMID 27188386].
ITPR2 is in a complex with RORA.